# PhrR regulon

Organism: Shewanella baltica OS155
Source: RegPrecise 3
Regulator type: Transcription factor
Regulation mode: repressor
Size: 12 genes in 2 operons
Method: comparative genomics reconstruction; positions are relative to the first gene's start codon

Regulated operons:
- COG3272-phrR-phr-PF10184-PF00106-PF01593-PF07103-PF02353-PF11086-FIG026291-FIG002577. Sites: TATACAAAAACTTGATCCTTGTACA at -70 (score 6.4); GATACAAGGAGTCGACTTATGTACA at -18 (score 5.3). Genes: COG3272 (Sbal_3056): COG1683: Uncharacterized conserved protein / COG3272: Hypothetical protein YbgA; phrR (Sbal_3055): Transcriptional regulator, MerR family, associated with photolyase; phr (Sbal_3054): Deoxyribodipyrimidine photolyase (EC 4.1.99.3); PF10184 (Sbal_3053): Protein of unknown function DUF2358; PF00106 (Sbal_3052): Oxidoreductase, short-chain dehydrogenase/reductase family (EC 1.1.1.-); PF01593 (Sbal_3051): Flavin containing amine oxidoreductase; PF07103 (Sbal_3050): Protein of unknown function DUF1365; PF02353 (Sbal_3049): S-adenosyl-L-methionine dependent methyltransferase, similar to cyclopropane-fatty-acyl-phospholipid synthase; PF11086 (Sbal_3048): Protein of unknown function DUF2878; FIG026291 (Sbal_3047): FIG026291: Hypothetical periplasmic protein; FIG002577 (Sbal_3046): FIG002577: Putative lipoprotein precursor.
- SO3420. Site: AGTACATCAAGTTAATTTGTGTACA at -70 (score 6.4). Genes: SO3420 (Sbal_1223): cytochrome c, class II.

Biological process: Light-dependent DNA repair
Effector: Blue light; Adenosylcobalamin
Regulator family: MerR
Regulator locus tag: Sbal_3055
Regulog: PhrR - Shewanellaceae
